BioModels BIOMD0000000077: Blum2000_LHsecretion_1

Organism: cellular organisms
Publication: PMID 10662710
Annotated as: GO:0032275, GO:0007200, GO:0097210

A mathematical model quantifying GnRH-induced LH secretion from gonadotropes by Blum et al (2000)
This paper includes three stages, and the model does not include the third stage. Also an event is included which remove the hormone GnRH at time=5min. Figure 1 and Figure 2 of the paper are reproduced, using SBML odeSolver. We choose to encode the model with the concentration of GnRH equal to 1.0nM.

Compartments: cell (size 1) GO:0005623

Species
- H: initial 1; UniProt P51924 gnrh2a; UniProt P07490 Gnrh1
- HR: initial 0; UniProt P07490 Gnrh1; UniProt P30969 Gnrhr
- R: initial 0.01; UniProt P30969 Gnrhr
- HRRH: initial 0; GO:0043234
- E: initial 0
- GQ: initial 0.1; GO:0005834
- IP3: initial 0; CHEBI:16595; KEGG C01245
- CHO: initial 0; InterPro IPR000699

Reactions
1. H binding to  R: H + R <=> HR
   rate = cell * (k1 * H * R - k2 * HR)
   with k1 = 2.5, k2 = 5
   GO:0051428, GO:0005102, GO:0004968
2. HR forming HRRH: 2 HR <=> HRRH
   rate = cell * (k1 * HR^2 - k2 * HRRH)
   with k1 = 2500, k2 = 5
   GO:0006461
3. G protein react with dimer producing E: HRRH + GQ <=> E
   rate = cell * (k1 * HRRH * GQ - k2 * E)
   with k1 = 4000, k2 = 200
   GO:0007202
4. IP3 converted into inactive metabolites: IP3 => (nothing)
   rate = cell * k1 * IP3
   with k1 = 10
   GO:0009056
5. Production of IP3: (nothing) => IP3
   modifier: E (raises the rate)
   rate = cell * k * E
   with k = 2e+07
   GO:0004629

Rules and equations
- CHO = 0.001 * alpha * IP3 * (0.3 + 0.3 * beta * time * exp(1 - beta * time)) / (1 + 0.001 * alpha * IP3)

Parameters
alpha = 2 10^-9 mole; beta = 4 unit for beta

Events
- removal of hormone: when time > 5, set H = 0